Regulon: DVU0030 regulon
Species: Desulfovibrio vulgaris Hildenborough
Database: RegPrecise 3
Biological process: Amino acid transport
Regulator family: GntR/MocR
Regulator locus tag: DVU0030
Regulog: DVU0030 - Desulfovibrionales
Regulator type: Transcription factor
Size: 3 genes in 2 operons
Method: comparative genomics reconstruction; positions are relative to the first gene's start codon

Regulated operons:
- DVU0031-DVU0032. Site: TAAAAACTGTATCTGTCATCA at -431 (score 5.2). Genes: DVU0031: Branched-chain amino acid transport protein azlC; DVU0032: Branched-chain amino acid transport protein azlD.
- DVU0030. Site: TGATGACAGATACAGTTTTTA at -40 (score 5.2). Genes: DVU0030: transcriptional regulator, GntR family.
